Relations of Homo sapiens ITGA2 in PhosphoSitePlus, through Pathway Commons

ITGA2 has its phosphorylation controlled by STK4 [PMID 18669648, 21983960, 23911959, 25814448, 27765911].